Relations of Homo sapiens SULF2 in Comparative Toxicogenomics Database, through Pathway Commons
This database curates links between chemicals and genes. Its gene-to-gene pairs are inferred by rule, often only because both genes are linked to the same chemical, so the cited papers may not show a direct effect.

SULF2 has its expression controlled by INS [PMID 28628672]; NOG [PMID 27188386]; TGFB1 [PMID 30165855].
SULF2 is affected by (-)-demecolcine [PMID 23649840]; 17beta-estradiol [PMID 20106945, 21632981, 30165855]; 2-methylcholine [PMID 21179406]; 2-palmitoylglycerol [PMID 37199045]; 3-isobutyl-1-methyl-7H-xanthine [PMID 28628672]; 5-aza-2'-deoxycytidine [PMID 23300844]; Aflatoxin B2 alpha [PMID 30157460]; Arsenic [PMID 32525701]; Arsenic Trioxide [PMID 22521957]; BKM120 [PMID 36139627]; CGP 52608 [PMID 28238834]; Copper [PMID 20971185]; Dasatinib [PMID 20579391]; Enterolactone [PMID 19167446]; FREE Fe [PMID 20368581]; Iron [PMID 20368581]; Resveratrol [PMID 25888808]; Rosiglitazone [PMID 25596134]; Vitamin D metabolite [PMID 20368581]; acrylamide [PMID 32763439]; adefovir pivoxil [PMID 25596134]; aflatoxin B1 [PMID 19770486, 20106945, 21632981, 21641981, 22484513, 27153756 and 2 more]; all-trans-retinoic acid [PMID 20488242, 21934132, 23724009, 33167477]; aristolochic acid A [PMID 33212167]; benzo[a]pyrene [PMID 19770486, 20106945, 21632981, 22316170, 22610609, 27901495].
SULF2 is affected by benzo[e]pyrene [PMID 30157460]; bisphenol A [PMID 25047013, 28628672, 32145629, 33221593]; bisphenol F [PMID 28628672]; cadmium dichloride [PMID 25596134]; calcitriol [PMID 21592394]; carbamazepine [PMID 25979313]; chloroacetaldehyde [PMID 25596134]; cidofovir anhydrous [PMID 25596134]; cisplatin [PMID 21791302, 23300844, 25596134, 27392435]; clodronic acid [PMID 25596134]; cobalt dichloride [PMID 19320972, 24386269]; copper(II) sulfate [PMID 19549813]; coumestrol [PMID 19167446]; cyclosporin A [PMID 25562108, 25596134, 27989131]; dexamethasone [PMID 28628672]; dicrotophos [PMID 28302478]; dioxygen [PMID 25596134]; dorsomorphin [PMID 27188386]; doxorubicin [PMID 29803840, 30031762]; ethyl methanesulfonate [PMID 23649840]; fenofibrate [PMID 25596134]; formaldehyde [PMID 23649840, 28937961]; genistein [PMID 18847459]; ibuprofen [PMID 25596134]; ifosfamide [PMID 25596134].
SULF2 is affected by indometacin [PMID 28628672]; lucanthone [PMID 21148553]; mercury dibromide [PMID 26272509, 27188386]; methapyrilene [PMID 30157460]; methyl methanesulfonate [PMID 23649840]; methylarsonous acid [PMID 23487506]; methylmercury chloride [PMID 23179753, 26272509, 27188386]; nickel sulfate [PMID 22714537]; panobinostat [PMID 21791302]; paracetamol [PMID 22230336]; pentanal [PMID 26079696]; phenobarbital [PMID 19159669]; phenylmercury acetate [PMID 26272509, 27188386]; potassium chromate [PMID 22714537]; progesterone [PMID 19690047, 20864642]; propanal [PMID 26079696]; quercetin [PMID 21632981]; rotenone [PMID 29955902]; silicon dioxide [PMID 25895662]; sodium arsenite [PMID 20371982]; sotorasib [PMID 36139627]; sulforaphane [PMID 26833863]; temozolomide [PMID 31758290]; testosterone [PMID 21592394]; trametinib [PMID 36139627].
SULF2 is affected by tris(2-butoxyethyl) phosphate [PMID 29024780]; valproic acid [PMID 17963808, 23179753, 24535564, 25979313, 27188386, 28001369]; zoledronic acid [PMID 25596134].
SULF2 is in a complex with RORA.